8'-(3,4-dihydroxy-5-alkenyl)phenyl-3-[9'E,11'E-pentadecatrienyl]catechol (cpd23503) in ModelSEED biochemistry

formula C42H58O4, charge 0, mass 626.0; SMILES C\C=C/C=C/C=C\CCCCCCCCc1cc(C(/C=C/C=C/C=C\C)CCCCCCCc2cccc(O)c2O)cc(O)c1O; InChIKey RRISDBXWLOLICW-VXLUQKRESA-N

Synonyms: 8'-(3,4-dihydroxy-5-alkenyl)phenyl-3-[9'E,11'E,13'Z-pentadecatrienyl]catechol; urushiol dimer

MetaCyc CPD-12632

Formed in:
- O2 + 2 3-(8'Z,11' E,13' Z-pentadecatrienyl )catechol => H2O + 8'-(3,4-dihydroxy-5-alkenyl)phenyl-3-[9'E,11'E-pentadecatrienyl]catechol (rxn22032)
- O2 + 2 3-(8'Z,11' E,13' Z-pentadecatrienyl )catechol + Donor-H2 <=> 2 H2O + Acceptor + 8'-(3,4-dihydroxy-5-alkenyl)phenyl-3-[9'E,11'E-pentadecatrienyl]catechol (rxn42694)